Organisms with evidence: Helicobacter pylori 26695, Pseudomonas aeruginosa, Vibrio cholerae O37
Source: MetaCyc
The source copy stores no step order; order and directions below are inferred from shared metabolites.

Reactions in order:
1. UDP-N-acetyl-α-D-glucosamine => UDP-2-acetamido-2,6-dideoxy-β-L-arabino-hex-4-ulose + H2O (EC 4.2.1.115)
   enzyme: UDP-N-acetylglucosamine 4,6-dehydratase [Helicobacter pylori], encoded by pseB (HP_0840); cofactors: NADP+; inhibited by UDP-α-D-galactose
   enzyme: UDP-N-acetylglucosamine 4,6-dehydratase [Pseudomonas aeruginosa], encoded by wbjB (Q9KID0); cofactors: NADP+
   enzyme: UDP-N-acetylglucosamine 4,6-dehydratase [Vibrio cholerae O37], encoded by wbvB (Q8L348)
   enzyme: UDP-N-acetylglucosamine 4,6-dehydratase (configuration-inverting), encoded by pseB (A0A0A8J869)
2. UDP-2-acetamido-2,6-dideoxy-β-L-arabino-hex-4-ulose => UDP-2-acetamido-2,6-dideoxy-β-L-lyxo-4-hexulose
   enzyme: UDP-2-acetamido-2,6-dideoxy-β-L-arabino-hex-4-ulose 3-epimerase [Pseudomonas aeruginosa], encoded by wbjC (Q9KIC9)
   enzyme: UDP-2-acetamido-2,6-dideoxy-β-L-arabino-hex-4-ulose 3-epimerase [Vibrio cholerae O37], encoded by wbvR (Q8L347)
3. UDP-2-acetamido-2,6-dideoxy-β-L-lyxo-4-hexulose + NAD(P)H + H+ => UDP-N-acetyl-β-L-rhamnosamine + NAD(P)+ (EC 1.1.1.-)
   enzyme: UDP-N-acetyl-β-L-rhamnosamine dehydrogenase [Vibrio cholerae O37], encoded by wbvR (Q8L347)
4. UDP-N-acetyl-β-L-rhamnosamine => UDP-N-acetyl-β-L-quinovosamine (EC 5.1.3.-)
   enzyme: UDP-N-acetyl-β-L-rhamnosamine 2-epimerase [Vibrio cholerae O37], encoded by wbvD (Q8L346)

Genes (6): pseB, wbjB, wbvB, wbjC, wbvR, wbvD

Pathway name: UDP-N-acetyl-β-L-quinovosamine biosynthesis

Identifier: PWY-7331
Synonyms: UDP-N-acetyl-β-L-quinovosamine biosynthesis
Pathway class: UDP-sugar Biosynthesis
Part of: superpathway of UDP-N-acetylglucosamine-derived O-antigen building blocks biosynthesis
Expected taxonomic range: Bacteria
